SCF(COI1) ubiquitin ligase complex, variant CUL2-RBX1A-ASK15
Organism: Arabidopsis thaliana
Complex Portal accession: CPX-1485
Also called: Cullin-RING ubiquitin Ligase 1 complex; Cullin-Really Interesting New Gene E3 Ligase 1; Cullin-RING E3 ubiquitin ligase 1; SCF-COI1 ubiquitin-ligase complex; CRL1 complex; Cullin-RING Ligase 1 complex
Assembly: Heterotetramer

SCF(COI1) is a member of the SCF (Skp1-Cullin-F-box) E3 ubiquitin ligase family, which catalyse the last step of ubiquitination cascade, promoting transfer of ubiquitin from an E2 enzyme to form a covalent bond with a substrate lysine. It perceives jasmonate signal and degrades Jasmonate ZIM Domain (JAZ) proteins, which repress the transcription factor MYC2 (Q39204) that binds to cis-acting elements of jasmonate response genes.

Properties: CUL2 is rigid and elongated and functions as a scaffold in the complex. ASK15 binds to the N-terminal Cullin repeat region 1 of CUL2 (CR1) and acts as an adapter recruiting the F-box protein COI1 which binds jasmonate and the substrate JAZ proteins. RBX1A binds to the C-terminal cullin-homology domain of CUL2 (CH) and recruits the E2 enzyme. N-terminal tri-helical F-box motif of COI1 binds to ASK15 via its C-terminal horseshoe-shaped solenoid domain formed by 18 tandem leucine-rich repeats (LRR). The top surface of the COI1 LRR domain has three long intra-repeat loops (loop-2, loop-12 and loop-14) that are involved in hormone and polypeptide substrate binding. The short Glu200-Val220 sequence of JAZ family protein TIFY10A (Q9LMA8) functions as the JAZ1 degron. Inositol pentakisphosphate functions as a cofactor of COI1 and potentiates jasmonate perception by the complex.

Gene Ontology: jasmonic acid mediated signaling pathway (GO:0009867); response to jasmonic acid (GO:0009753); SCF ubiquitin ligase complex (GO:0019005)

Components:
1. jasmonates (CHEBI:24937), 1 copy
2. zinc(2+) (CHEBI:29105), 3 copies
3. COI1 (Coronatine-insensitive protein 1, UniProt O04197), 1 copy
4. ASK15 (SKP1-like protein 15, UniProt Q1PEL7), 1 copy
5. RBX1A (RING-box protein 1a, UniProt Q940X7), 1 copy
6. CUL2 (Cullin-2, UniProt Q9SRZ0), 1 copy

EC: 2.3.2.27
Evidence: biological system reconstruction evidence based on inference from background scientific knowledge used in manual assertion (ECO:0005547)
References: PMID 21554755, PMID 20927106